Curated chemical-gene interactions, Comparative Toxicogenomics Database
Organism: Electrophorus electricus

The compound results in decreased activity of protein:
- ACHE (PMID 29457667)

Compound: Tacrine (MeSH D013619)
